iCHOv1_DG44: Pantothenate and CoA biosynthesis
Organism: Cricetulus griseus
3 reactions.
The model file names no subsystems; reactions are grouped by the subsystem or pathway that their identifiers have in BiGG, VMH, KEGG or MetaCyc, so a group may be only a fragment of its pathway.

reaction | equation | compartment | EC | gene rule | PMID
APNPT: ATP:pantetheine 4'-phosphotransferase | ATP + Pantetheine => ADP + H+ + Pantetheine 4'-phosphate | cytosol | 2.7.1.34, 2.7.1.33 | - | -
PTPATim: Panthetheine phosphate adenylyltransferase | ATP + H+ + Pantetheine 4'-phosphate => Dephospho-CoA + Diphosphate | mitochondria | 2.7.7.3 | - | -
DPCOAKm: Dephospho CoA kinase  mitochondrial | ATP + Dephospho-CoA => ADP + CoA + H+ | mitochondria | 2.7.1.24 | - | -